# ITGA3-ITGB1-CD151 complex

Organism: Homo sapiens

## Subunits
CD151 antigen (CD151, UniProt P48509). Essential for the proper assembly of the glomerular and tubular basement membranes in kidney.
Integrin alpha-3 (ITGA3, UniProt P26006). Integrin alpha-3/beta-1 is a receptor for fibronectin, laminin, collagen, epiligrin, thrombospondin and CSPG4. Integrin alpha-3/beta-1 provides a docking site for FAP (seprase) at invadopodia plasma membranes in a collagen-dependent manner and hence may participate in the adhesion, formation of invadopodia and matrix degradation processes, promoting cell invasion. Alpha-3/beta-1 may mediate with LGALS3 the stimulation by CSPG4 of endothelial cells migration.
Integrin beta-1 (ITGB1, UniProt P05556)